GATAD2B: innate immunity interactions
Curated in InnateDB. Organism: Homo sapiens.

GATAD2B interacts with Stat3 (physical association). pull down, epithelial cell, embryonic kidney cell line, PMID 24013128
RNF2 interacts with GATAD2B (physical association). anti bait coimmunoprecipitation, epithelial cell, prostate gland, PMID 24457600; affinity chromatography technology, PMID 24457600
SUZ12 interacts with GATAD2B (physical association). anti bait coimmunoprecipitation, epithelial cell, prostate gland, PMID 24457600; affinity chromatography technology, PMID 24457600
ZNF219 interacts with GATAD2B (physical association). anti tag coimmunoprecipitation, epithelial cell, embryonic kidney cell line, PMID 26186194